Pathway figure: East Indian sandalwood (Santalum album L.) oil confers neuroprotection and geroprotection in Caenorhabditis elegans via activating SKN-1/Nrf2 signaling pathway †Electronic supplementary information (ESI) available. See DOI: 10.1039/c8ra05195j
Paper: East Indian sandalwood (Santalum album L.) oil confers neuroprotection and geroprotection in Caenorhabditis elegans via activating SKN-1/Nrf2 signaling pathway †Electronic supplementary information (ESI) available. See DOI: 10.1039/c8ra05195j . A. Mohankumar, et al. RSC Adv. 2018 Oct 3;8(59):33753-33774. PMC6171454, F20
Possible Caenorhabditis elegans genes, matched automatically to the figure's text: lin-45, mek-2, clk-1, akt-1, mpk-1, skn-1, gcs-1, gst-4

Caption: . The proposed neuroprotective and geroprotective mechanism of EISO and its active components on C. elegans. EISO and santalol isomers likely acted through AKT-1 and ERK-MAPK mediated SKN-1 dependent pathway, which transactivates the stress-responsive genes gcs-1 and gst-4 that enhanced the tolerance to stress and extend the mean lifespan. The direct antioxidant activity, α-synuclein inhibitory potential, antiapoptotic activity, and CLK-1 dependency of EISO, α- and β-santalol can also contribute for the reduction of neurodegeneration and longevity extension in C. elegans.
